MNXR203316: reaction in the MetaNetX namespace

Reaction: a 5-methoxy-2-methyl-3-(all-trans-polyprenyl)benzene-1,4-diol (MNXM1088777) + A (MNXM35) = AH2 (MNXM1105763) + a 5-methoxy-2-methyl-3-(all-trans-polyprenyl)benzoquinone (MNXM1560896)
Not balanced or not checked.

The same reaction in each source database:
- Rhea 81207: a 5-methoxy-2-methyl-3-(all-trans-polyprenyl)benzene-1,4-diol + A = a 5-methoxy-2-methyl-3-(all-trans-polyprenyl)benzoquinone + AH2
